Pathway: L-histidine biosynthesis
Organism: Sulfurisphaera tokodaii (strain DSM 16993 / JCM 10545 / NBRC 100140 / 7) (Sulfolobus tokodaii)

Class: Amino-acid biosynthesis

Sub-pathway: L-histidine from 5-phospho-alpha-D-ribose 1-diphosphate
Step 1 of 9: ATP phosphoribosyltransferase, gene hisG (STK_14590), UniProt Q970Z3, EC 2.4.2.17
  1-(5-phospho-beta-D-ribosyl)-ATP + diphosphate = 5-phospho-alpha-D-ribose 1-diphosphate + ATP [RHEA:18473]
  Cofactors: Mg(2+)
  Regulation: Feedback inhibited by histidine.
  Location: Cytoplasm
  Evidence for the pathway: by sequence model
Step 2 of 9: Phosphoribosyl-ATP pyrophosphatase, gene hisE (STK_14650), UniProt Q970Y8, EC 3.6.1.31
  1-(5-phospho-beta-D-ribosyl)-ATP + H2O = 1-(5-phospho-beta-D-ribosyl)-5'-AMP + diphosphate + H(+) [RHEA:22828]
  Location: Cytoplasm
Step 3 of 9: Phosphoribosyl-AMP cyclohydrolase, gene hisI (STK_14670), UniProt Q970Y6, EC 3.5.4.19
  1-(5-phospho-beta-D-ribosyl)-5'-AMP + H2O = 1-(5-phospho-beta-D-ribosyl)-5-[(5-phospho-beta-D-ribosylamino)methylideneamino]imidazole-4-carboxamide [RHEA:20049]
  Cofactors: Mg(2+), Zn(2+)
  Location: Cytoplasm
  Function: Catalyzes the hydrolysis of the adenine ring of phosphoribosyl-AMP.
  Evidence for the pathway: by sequence model
Step 4 of 9: 1-(5-phosphoribosyl)-5-[(5-phosphoribosylamino)methylideneamino] imidazole-4-carboxamide isomerase, gene hisA (STK_14600), UniProt Q970Z2, EC 5.3.1.16
  1-(5-phospho-beta-D-ribosyl)-5-[(5-phospho-beta-D-ribosylamino)methylideneamino]imidazole-4-carboxamide = 5-[(5-phospho-1-deoxy-D-ribulos-1-ylimino)methylamino]-1-(5-phospho-beta-D-ribosyl)imidazole-4-carboxamide [RHEA:15469]
  Location: Cytoplasm
Step 5 of 9: Imidazole glycerol phosphate synthase subunit HisF, gene hisF (STK_14620), UniProt Q970Z0, EC 4.3.2.10
  5-[(5-phospho-1-deoxy-D-ribulos-1-ylimino)methylamino]-1-(5-phospho-beta-D-ribosyl)imidazole-4-carboxamide + L-glutamine = D-erythro-1-(imidazol-4-yl)glycerol 3-phosphate + 5-amino-1-(5-phospho-beta-D-ribosyl)imidazole-4-carboxamide + L-glutamate + H(+) [RHEA:24793]
  Location: Cytoplasm
Step 5 of 9: Imidazole glycerol phosphate synthase subunit HisH, gene hisH (STK_14660), UniProt Q970Y7, EC 4.3.2.10, 3.5.1.2
  5-[(5-phospho-1-deoxy-D-ribulos-1-ylimino)methylamino]-1-(5-phospho-beta-D-ribosyl)imidazole-4-carboxamide + L-glutamine = D-erythro-1-(imidazol-4-yl)glycerol 3-phosphate + 5-amino-1-(5-phospho-beta-D-ribosyl)imidazole-4-carboxamide + L-glutamate + H(+) [RHEA:24793]
  L-glutamine + H2O = L-glutamate + NH4(+) [RHEA:15889]
  Location: Cytoplasm
  Function: IGPS catalyzes the conversion of PRFAR and glutamine to IGP, AICAR and glutamate. The HisH subunit catalyzes the hydrolysis of glutamine to glutamate and ammonia as part of the synthesis of IGP and AICAR. The resulting ammonia molecule is channeled to the active site of HisF.
  Evidence for the pathway: by sequence model
Step 6 of 9: Imidazoleglycerol-phosphate dehydratase, gene hisB (STK_14610), UniProt Q970Z1, EC 4.2.1.19
  D-erythro-1-(imidazol-4-yl)glycerol 3-phosphate = 3-(imidazol-4-yl)-2-oxopropyl phosphate + H2O [RHEA:11040]
  Location: Cytoplasm
  Evidence for the pathway: by sequence model
Step 7 of 9: Histidinol-phosphate aminotransferase, gene hisC (STK_14580), UniProt Q970Z4, EC 2.6.1.9
  L-histidinol phosphate + 2-oxoglutarate = 3-(imidazol-4-yl)-2-oxopropyl phosphate + L-glutamate [RHEA:23744]
  Cofactors: pyridoxal 5'-phosphate
Step 9 of 9: Histidinol dehydrogenase, gene hisD (STK_14640), UniProt Q970Y9, EC 1.1.1.23
  L-histidinol + 2 NAD(+) + H2O = L-histidine + 2 NADH + 3 H(+) [RHEA:20641]
  Cofactors: Zn(2+)
  Evidence for the pathway: by sequence model
